Events in order:
1. Molecular initiating event: Increase in reactive oxygen and nitrogen species (RONS) [molecular level]
2. Key event: Tissue resident cell activation [cellular level]
3. Key event: Increased Pro-inflammatory mediators [tissue level]
4. Key event: Increase, Cell Proliferation (Epithelial Cells) [cellular level]
5. Key event: Leukocyte recruitment/activation [cellular level]
6. Adverse outcome: Increase, DNA damage [molecular level]
7. Adverse outcome: Increase, Mutations [molecular level]
8. Adverse outcome: Increased, Ductal Hyperplasia [tissue level]
9. Adverse outcome: N/A, Breast Cancer [individual level]

Causal links:
- Increase, DNA damage -> Increase, Mutations (adjacent, evidence high)
- Increase, DNA damage -> Tissue resident cell activation (adjacent, evidence moderate)
- Tissue resident cell activation -> Increased Pro-inflammatory mediators (adjacent, evidence moderate)
- Increased Pro-inflammatory mediators -> Leukocyte recruitment/activation (adjacent, evidence moderate)
- Increased Pro-inflammatory mediators -> Increase in reactive oxygen and nitrogen species (RONS) (adjacent, evidence high)
- Increased Pro-inflammatory mediators -> Increase, Cell Proliferation (Epithelial Cells) (adjacent, evidence moderate)
- Increased Pro-inflammatory mediators -> N/A, Breast Cancer (adjacent, evidence moderate)
- Increase in reactive oxygen and nitrogen species (RONS) -> Increase, DNA damage (adjacent, evidence high)
- Increase, Mutations -> Increase, Cell Proliferation (Epithelial Cells) (adjacent, evidence moderate)
- Increase, Cell Proliferation (Epithelial Cells) -> Increase, Mutations (adjacent, evidence high)
- Increase, Cell Proliferation (Epithelial Cells) -> Increased, Ductal Hyperplasia (adjacent)
- Increased, Ductal Hyperplasia -> N/A, Breast Cancer (adjacent, evidence high)
- Increase in reactive oxygen and nitrogen species (RONS) -> Tissue resident cell activation (adjacent, evidence moderate)
- Leukocyte recruitment/activation -> Increase in reactive oxygen and nitrogen species (RONS) (adjacent, evidence high)

Prototypical stressors: Ionizing Radiation; Other DNA damaging agents

Name: Increased reactive oxygen and nitrogen species (RONS) leading to increased risk of breast cancer
Adverse outcome pathway 294, AOP-Wiki. Short name: RONS leading to breast cancer
OECD status: Under Development

Abstract:
Knowledge about established breast carcinogens can support improved 21st century toxicological testing methods by identifying key mechanistic events. Ionizing radiation (IR) increases the risk of breast cancer, especially for women and for exposure at younger ages. We used the Adverse Outcome Pathway (AOP) framework to outline and evaluate the evidence linking ionizing radiation with breast cancer from molecular initiating events (MIE) to the adverse outcome (AO) through intermediate key events (KE). We identified prospective key events using recent literature on ionizing radiation and carcinogenesis, focusing on review articles. We searched PubMed for each key event and ionizing radiation, and used references cited in the resulting papers and targeted searches with related key words to identify additional papers. We manually curated publications and evaluated data quality. The AOP specifies that ionizing radiation directly and indirectly causes DNA damage and increases production of reactive oxygen and nitrogen species (RONS), and these are designated as MIEs. RONS lead to DNA damage (MIE) which leads to mutations (KE). Proliferation (KE) amplifies the effects of DNA damage and mutations leading to the AO of breast cancer. Separately, RONS (and DNA damage) also increase inflammation (KE). Inflammation contributes to direct and indirect effects (effects in cells not directly reached by IR) via positive feedback to RONS and DNA damage, and separately increases proliferation and the AO through pro-carcinogenic effects on cells and tissue. These MIEs and KEs overlap at multiple points with events characteristic of “background” induction of breast carcinogenesis, including hormone-responsive proliferation, oxidative activity, and DNA damage. These overlaps make the breast particularly susceptible to ionizing radiation and reinforce the importance of these MIEs and KEs as part of toxicological panels for carcinogenicity. The AOP identifies areas for additional research, including better description of the time and dose-dependence of MIEs and KEs in mammary tissues directly and indirectly exposed to IR.
This AOP extends the characteristics of mammary carcinogens beyond DNA damage, highlighting the important role in breast cancer of chemicals that increase RONS, cell proliferation, and inflammation. Chemicals that increase these biological processes should be considered potential breast carcinogens, and predictive methods should be developed to identify chemicals that increase these processes. Ultimately, this AOP will improve methods that predict chemical breast carcinogens so that exposure can be reduced.

Background:
Breast cancer imposes a significant burden on women worldwide and is an important target for prevention. It is the most common invasive cancer in women with the highest rates found in North America and Europe (Ervik, Lam et al. 2016), and incidence is increasing globally (Forouzanfar, Foreman et al. 2011). In the US, the National Cancer Institute estimates that the total number of new breast cancers will increase from 283,000 to 441,000 between 2011 and 2030 (Rosenberg, Barker et al. 2015). Twin studies suggest that heritable factors explain at most a third of breast cancers and around 60% of all cancers are related to avoidable factors (Ronckers, Erdmann et al. 2005; Colditz and Wei 2012; Moller, Mucci et al. 2016), leaving significant room for prevention efforts focused on environmental factors to reduce new cases. Well-documented risk factors include tobacco and alcohol use as well as obesity, physical activity, and exposure to carcinogens (Colditz and Wei 2012).
Breast cancer incidence and risk varies with age, and hormonal and reproductive factors. Incidence increases with age, with rates among women increasing rapidly after age 30 and peaking around 75 years of age (NCI SEER 2016). Incidence is strongly influenced by the reproductive hormones estrogen and progesterone and by childbirth, which influence the proliferation and number of cells in the breast (Gertig, Stillman et al. 1999; Ronckers, Erdmann et al. 2005; Bijwaard, Brenner et al. 2010; Dall, Risbridger et al. 2017). Breast cancer risk increases with earlier puberty or later menopause (CGHFBC 2012; Bodicoat, Schoemaker et al. 2014), factors that increase cumulative estrogen and progesterone exposure and the number of proliferative menstrual cycles in the breast. Conversely, risk decreases in women with ovariectomies (Olson, Sellers et al. 2004; Press, Sullivan-Halley et al. 2011) and with menopause (CGHFBC 2012). Risk also decreases with number of pregnancies, breastfeeding, and increasing time since childbirth. This decrease in risk is thought to be related to the differentiation of stem cells in the breast during pregnancy and lactation and the decline in epithelial cell number after childbirth (Gertig, Stillman et al. 1999; Dall, Risbridger et al. 2017). Breast cancer incidence in men is less than 1% that of women, a difference attributed to low levels of estrogen and progesterone and few breast epithelial cells (Stang and Thomssen 2008).
Bijwaard, H., A. Brenner, et al. (2010). "Breast cancer risk from different mammography screening practices." Radiation research174(3): 367-376.
Bodicoat, D. H., M. J. Schoemaker, et al. (2014). "Timing of pubertal stages and breast cancer risk: the Breakthrough Generations Study." Breast cancer research : BCR 16(1): R18.
CGHFBC (Collaborative Group on Hormonal Factors in Breast Cancer) (2012). "Menarche, menopause, and breast cancer risk: individual participant meta-analysis, including 118 964 women with breast cancer from 117 epidemiological studies." The Lancet. Oncology 13(11): 1141-1151.
Colditz, G. A. and E. K. Wei (2012). "Preventability of cancer: the relative contributions of biologic and social and physical environmental determinants of cancer mortality." Annu Rev Public Health 33: 137-156.
Dall, G., G. Risbridger, et al. (2017). "Mammary stem cells and parity-induced breast cancer protection- new insights." The Journal of steroid biochemistry and molecular biology 170: 54-60.
Ervik, M., F. Lam, et al. (2016). "Cancer Today." Retrieved 03/23/2018, 2018, from http://gco.iarc.fr/today.
Forouzanfar, M. H., K. J. Foreman, et al. (2011). "Breast and cervical cancer in 187 countries between 1980 and 2010: a systematic analysis." The Lancet 378(9801): 1461-1484.
Gertig, D. M., I. E. Stillman, et al. (1999). "Association of age and reproductive factors with benign breast tissue composition." Cancer epidemiology, biomarkers & prevention : a publication of the American Association for Cancer Research, cosponsored by the American Society of Preventive Oncology 8(10): 873-879.
Moller, S., L. A. Mucci, et al. (2016). "The Heritability of Breast Cancer among Women in the Nordic Twin Study of Cancer." Cancer epidemiology, biomarkers & prevention : a publication of the American Association for Cancer Research, cosponsored by the American Society of Preventive Oncology 25(1): 145-150.
NCI SEER (National Cancer Institute Surveillance, E., and End Results Program), (2016). Cancer of the Breast (Invasive): SEER Incidence and U.S. Death Rates, Age-Adjusted and Age-Specific Rates, by Race and Sex. SEER Cancer Statistics Review (1975-2014), National Cancer Institute: Table 4-11.
Olson, J. E., T. A. Sellers, et al. (2004). "Bilateral oophorectomy and breast cancer risk reduction among women with a family history." Cancer detection and prevention 28(5): 357-360.
Press, D. J., J. Sullivan-Halley, et al. (2011). "Breast cancer risk and ovariectomy, hysterectomy, and tubal sterilization in the women's contraceptive and reproductive experiences study." American journal of epidemiology 173(1): 38-47.
Ronckers, C. M., C. A. Erdmann, et al. (2005). "Radiation and breast cancer: a review of current evidence." Breast cancer research : BCR 7(1): 21-32.
Rosenberg, P. S., K. A. Barker, et al. (2015). "Estrogen Receptor Status and the Future Burden of Invasive and In Situ Breast Cancers in the United States." Journal of the National Cancer Institute 107(9).
Stang, A. and C. Thomssen (2008). "Decline in breast cancer incidence in the United States: what about male breast cancer?" Breast cancer research and treatment 112(3): 595-596

Evidence for chemical initiation (Increase in reactive oxygen and nitrogen species (RONS)):
The following stressors increase this key event: ionizing radiation.

Regulatory relevance (Increase, DNA damage):
DNA damage increases the susceptibility to and probability of subsequent mutations, described in the key event ‘Increase in Mutation’. Mutations can impair the functional capacity of the cell and are an endpoint of regulator significance in their own right.
Multiple guideline toxicity tests exist for DNA damage. The OECD test guideline for DNA synthesis Test No. 486 (OECD 1997) detects nucleotide excision repair, so it will reflect the formation of bulky DNA adducts but not the majority of oxidative damage to nucleotides, which is typically repaired via the Base Excision Repair pathway. The OECD test guideline alkaline comet assay Test No. 489 (OECD 2016) detects single and double strand breaks, including those arising from repair as well as some (alkali sensitive) nucleotide lesions including some lesions from oxidative damage. OECD tests for chromosomal damage and micronuclei Test No. 473, 475, 483, and 487 measure longer term effects of DNA damage but these tests require the damaged cell to subsequently undergo replication (OECD 2016; OECD 2016; OECD 2016; OECD 2016). They can therefore reflect a wider range of sources of DNA damage including changes in mitosis.

Regulatory relevance (N/A, Breast Cancer):
Because of the long latency of mammary tumors, the two-year rodent carcinogenicity bioassay is the primary assay for this adverse outcome. The assay is included in the OECD Test No. 451 and 453 for carcinogenicity and combined toxicity and carcinogenicity (OECD 2009; OECD 2009), and is also used by the US National Toxicology program (Chhabra, Huff et al. 1990), and the FDA (FDA (Food and Drug Administration) 2007), and referenced by the EPA (EPA (Environmental Protection Agency) 2005) in guidelines for risk assessments. Other assays from short term (2-4 weeks) and subchronic (90 day) to chronic (1 year) toxicity also call for the documentation of mammary tumors (FDA (Food and Drug Administration) 2007; OECD (Organisation for Economic Cooperation and Development) 2018), so these assays could capture the early onset of tumors, and could be modified to report earlier key events like proliferation and inflammation.
Several characteristics of classic cancer bioassays limit the sensitivity of these assays to mammary gland carcinogens. First, no assays require prenatal or early post-natal exposures for carcinogenicity testing. The US NIH’s National Toxicology Program assays start exposures at five to six weeks of age and OECD regulatory assay exposures suggest (but do not require) exposures beginning after weaning and before eight weeks of age. Assays initiating exposures at later ages have diminished sensitivity to agents that affect breast development and increase future susceptibility to cancer, such as estrogenic hormones, DDT and dioxins (EPA (Environmental Protection Agency) 2005; Rudel, Fenton et al. 2011). Agents with similar activity to ionizing radiation and DNA damaging chemicals may not be fully captured in some of these assays, since sensitivity appears to peak around or before week seven for these agents (around puberty) (Imaoka, Nishimura et al. 2013). Second, carcinogenicity assay guidelines do not require the best methods for detecting tumors in mammary gland: whole mount preparations of mammary gland coupled with longitudinal sections (dorsoventral sections parallel to the body) of mammary gland for histology (Tucker, Foley et al. 2017). Palpation and transverse sections of mammary gland can easily miss tumors or lesions of interest. Interestingly the NTP reproductive toxicity guidelines do specify these preferable methods for mammary gland analysis.
Two additional factors affect the sensitivity of standard carcinogenicity assays. First, benign tumors are not always considered to be an indicator of carcinogenicity, leading to a possible underestimation of risk. NTP and EPA guidance suggest that benign tumors provide additional weight of evidence if malignant tumors are also present or if studies suggest benign tumors can progress to carcinogenicity. In a short-term study, benign tumors may indicate a need for a longer-term study. However, benign mammary tumors (fibroadenomas) almost always coincide with carcinogenic tumors in mammary gland or other organs, and carcinomas sometimes grow from fibroadnomas (Rudel, Attfield et al. 2007; Russo 2015) suggesting that benign tumors may be an underutilized indicator of carcinogenicity.
Finally, the dose selection guidance in carcinogenicity testing typically calls for a high dose that is sufficiently toxic to suppress body weight (OECD 2009). However, body weight interacts with risk of breast cancer (Haseman, Young et al. 1997; Rudel, Attfield et al. 2007), reducing the sensitivity of the upper end of the dose range and the likelihood of a positive dose-response.

Overall assessment:
See Annex I for the assessment of the relative level of confidence in the overall AOP based on rank ordered weight of evidence elements.
See Appendix 2 (KEs and KERs) for the evidence supporting each key event and key event relationship.

Domain of applicability:
While the key events described here are likely relevant to all tissues after exposure to IR, it is particularly relevant to the female mammary gland. While ionizing radiation causes many kinds of cancers including leukemia, lung, bladder, and thyroid cancers (BEIR 2006; Preston, Ron et al. 2007), breast cancers are among the cancers most increased by exposure to ionizing radiation (Preston, Ron et al. 2007).
The lengthy and hormone-dependent developmental trajectory of the mammary gland is likely to be a major factor in its susceptibility to breast cancer. Numerous epidemiological and laboratory studies support the requirement for ovarian hormones in the risk of breast cancer from ionizing radiation (Grant, Cologne et al. 2018). Although at first examination breast cancer from ionizing radiation and hormones involve very different processes, in fact the hormone-dependent and ionizing radiation pathways of carcinogenesis intersect at multiple points that are part of breast development leaving the hormone-exposed breast more vulnerable to radiation. Two studies in humans and rats also suggest that IR can increase long term concentrations of circulating estrogen which would further amplify any additive effects, although additional evidence is needed (Suman, Johnson et al. 2012; Grant, Cologne et al. 2018).
One major mechanism promoting breast cancer from ionizing radiation is the proliferation of breast stem cells. Stem cells are considered to be important to initiation because of their long life and capacity to pass on mutations to many progeny. Breast tissue is responsive to estrogen and progesterone, reproductive hormones that rise at puberty and stimulate cellular proliferation with each reproductive cycle and in pregnancy. These hormonal proliferative cycles increase the risk of cancer in breast tissue (Brisken, Hess et al. 2015). IR increases the long term proliferation of stem cells in pubertal but not adult mammary gland (Nguyen, Oketch-Rabah et al. 2011; Datta, Hyduke et al. 2012; Snijders, Marchetti et al. 2012; Suman, Johnson et al. 2012; Tang, Fernandez-Garcia et al. 2014). Replication of stem cells in the IR-exposed breast is therefore particularly elevated during puberty, likely contributing to the increased susceptibility to breast cancer from IR at this age.
Another vulnerability of the breast to IR is a byproduct of proliferation: mutations. Replication itself increases the likelihood of mutations, which add to mutations arising from IR and increase the likelihood of oncogenic transformation (Atashgaran, Wrin et al. 2016). Furthermore, the high replication rate of mammary gland epithelial cells during puberty and pregnancy increases reliance on homologous recombination pathways (Kass, Lim et al. 2016). Disruption of these HR processes by IR-induced mutation or increased demand for repair can increase mutation rates and increase tumorigenesis (Mahdi, Huo et al. 2018). This disruption is particularly relevant for mammary stem cells which are highly replicating and dependent on HR but shift to NHEJ to respond to DNA damage from IR (Chang, Zhang et al. 2015). The consequence of mutations in stem cells is significant, since these cells can clonally expand to generate many mutated progeny. However, errors in stem cell division may not be the sole or primary factor driving cancer from radiation, since excess cancer risk for solid cancers at different sites from the atomic bomb are not clearly related to the number of stem cell divisions at that site (Tomasetti, Li et al. 2017).
The elevated estrogen associated with development and the estrous cycle may also have direct effects that further complement the carcinogenic effects of IR. Estrogen directly increases oxidative stress in virgin (but not parous) mice (Yuan, Dietrich et al. 2016), interferes with DNA repair (Pedram, Razandi et al. 2009; Li, Chen et al. 2014) increases mutations (Mailander, Meza et al. 2006), and increases TGF-b (Jerry, Dunphy et al. 2010). Each of these effects would increase the impact of the same events arising from IR alone.
Inflammation from the estrous cycle may also contribute to tumorigenesis following IR. Cytokines and macrophages play an integral role in mammary gland development and ductal elaboration, with alternating inflammatory, immune surveillance, and phagocytic activity occurring over each estrous cycle (Hodson, Chua et al. 2013; Atashgaran, Wrin et al. 2016; Brady, Chuntova et al. 2016). This inflammation could potentially increase IR-induced DNA damage and mutations and promote tumorigenic and invasive characteristics.
The enhancement of IR induced tumorigenesis by the estrous cycle may be replicated or further enhanced by exogenous endocrine disrupting chemicals. Indeed, evidence suggests that BPA (and presumably other estrogenic chemicals) exposure in utero can increase the mammary gland’s response to progesterone during puberty (Brisken, Hess et al. 2015). This enhancement would presumably also increase the risk of breast cancer from ionizing radiation, since that risk increases with estrogen exposure and the number of menstrual cycles.
Uncertainty arising from extrapolating from rodent and human in vitro studies to human biology
Uncertainty in this pathway arises from inconsistencies in carcinogenesis between rodent and mouse species and strains and from incomplete information about the same mechanisms operating in humans. This raises questions about whether all evidence should be weighted equally.
Almost half of the data included here is from in vitro experiments on human primary or cultured cells, which should have a high degree of relevance for this pathway in humans. However, most of the human cells are not from mammary gland, and most of the mammary gland derived cells are cancer or immortalized cells that will not respond in exactly the same way as primary cells. Even this human data should therefore be interpreted with some caution.
Most of the remaining data in this AOP is from mice, with a relatively small number of rat studies. As a breast cancer model, mice share important characteristics with humans (Medina 2007; Imaoka, Nishimura et al. 2009). Mice and humans share similar epithelial cell types (Lim, Wu et al. 2010) and a similar developmental regime with the bulk of epithelial development occurring postnatally and accelerating during puberty, with differentiation during pregnancy (Medina 2007). Tumors in humans originate in the terminal ductal lobular unit, a structure that includes the lobule with secretory alveoli and the start of the collecting duct. The developmental terminal end bud structure is thought to be particularly vulnerable to carcinogens because of the presence of stem cells and proliferation, although it is not the only possible site of initiation. Similarly, tumors in mice originate in predominantly in alveoli as well as terminal end buds and small ducts (Medina 2007). Humans are more susceptible to carcinogens around puberty, and pregnancy is protective. Evidence on the role of development and reproduction in mammary carcinogenesis in mice is limited compared with rats but is consistent with sensitivity to radiation around puberty (Imaoka, Nishimura et al. 2009), and parity is protective for chemical carcinogens (Medina 2007). In addition, proliferation contributes to carcinogenesis in both mice and humans (Medina 2007).
However, mice differ from humans in some notable ways (Medina 2007). Mammary tumors are not common in mice, so susceptible strains or tumor-promoting viruses are used to increase spontaneous incidence and response to carcinogenic stimuli. This difference may be partially attributable to hormone responsiveness of tumors. Although tumors in mice depend on hormones for development, breast cancers in rats and humans are frequently hormone receptor positive, while mammary tumors in mice are not (Nandi, Guzman et al. 1995; Medina 2007; Imaoka, Nishimura et al. 2009).
Atashgaran, V., J. Wrin, et al. (2016). "Dissecting the Biology of Menstrual Cycle-Associated Breast Cancer Risk." Front Oncol 6: 267.
Brady, N. J., P. Chuntova, et al. (2016). "Macrophages: Regulators of the Inflammatory Microenvironment during Mammary Gland Development and Breast Cancer." Mediators Inflamm 2016: 4549676.
Brisken, C., K. Hess, et al. (2015). "Progesterone and Overlooked Endocrine Pathways in Breast Cancer Pathogenesis." Endocrinology 156(10): 3442-3450.
Chang, C. H., M. Zhang, et al. (2015). "Mammary Stem Cells and Tumor-Initiating Cells Are More Resistant to Apoptosis and Exhibit Increased DNA Repair Activity in Response to DNA Damage." Stem Cell Reports 5(3): 378-391.
Committee to Assess Health Risks from Exposure to Low Levels of Ionizing Radiation (2006). Health risks from exposure to low levels of ionizing radiation : BEIR VII, Phase 2, National Research Council of the National Academies.
Datta, K., D. R. Hyduke, et al. (2012). "Exposure to ionizing radiation induced persistent gene expression changes in mouse mammary gland." Radiat Oncol 7: 205.
Grant, E. J., J. B. Cologne, et al. (2018). "Bioavailable serum estradiol may alter radiation risk of postmenopausal breast cancer: a nested case-control study." International journal of radiation biology 94(2): 97-105.
Hodson, L. J., A. C. Chua, et al. (2013). "Macrophage phenotype in the mammary gland fluctuates over the course of the estrous cycle and is regulated by ovarian steroid hormones." Biol Reprod 89(3): 65.
Imaoka, T., M. Nishimura, et al. (2009). "Radiation-induced mammary carcinogenesis in rodent models: what's different from chemical carcinogenesis?" J Radiat Res 50(4): 281-293.
Jerry, D. J., K. A. Dunphy, et al. (2010). "Estrogens, regulation of p53 and breast cancer risk: a balancing act." Cellular and molecular life sciences : CMLS 67(7): 1017-1023.
Kass, E. M., P. X. Lim, et al. (2016). "Robust homology-directed repair within mouse mammary tissue is not specifically affected by Brca2 mutation." Nat Commun 7: 13241.
Li, Z., K. Chen, et al. (2014). "Cyclin D1 integrates estrogen-mediated DNA damage repair signaling." Cancer Res 74(14): 3959-3970.
Lim, E., D. Wu, et al. (2010). "Transcriptome analyses of mouse and human mammary cell subpopulations reveal multiple conserved genes and pathways." Breast cancer research : BCR 12(2): R21.
Mahdi, A. H., Y. Huo, et al. (2018). "Evidence of Intertissue Differences in the DNA Damage Response and the Pro-oncogenic Role of NF-kappaB in Mice with Disengaged BRCA1-PALB2 Interaction." Cancer Res 78(14): 3969-3981.
Mailander, P. C., J. L. Meza, et al. (2006). "Induction of A.T to G.C mutations by erroneous repair of depurinated DNA following estrogen treatment of the mammary gland of ACI rats." The Journal of steroid biochemistry and molecular biology 101(4-5): 204-215.
Medina, D. (2007). "Chemical carcinogenesis of rat and mouse mammary glands." Breast Dis 28: 63-68.
Nandi, S., R. C. Guzman, et al. (1995). "Hormones and mammary carcinogenesis in mice, rats, and humans: a unifying hypothesis." Proceedings of the National Academy of Sciences of the United States of America 92(9): 3650-3657.
Nguyen, D. H., H. A. Oketch-Rabah, et al. (2011). "Radiation acts on the microenvironment to affect breast carcinogenesis by distinct mechanisms that decrease cancer latency and affect tumor type." Cancer Cell 19(5): 640-651.
Pedram, A., M. Razandi, et al. (2009). "Estrogen inhibits ATR signaling to cell cycle checkpoints and DNA repair." Mol Biol Cell 20(14): 3374-3389.
Preston, D. L., E. Ron, et al. (2007). "Solid cancer incidence in atomic bomb survivors: 1958-1998." Radiation research 168(1): 1-64.
Snijders, A. M., F. Marchetti, et al. (2012). "Genetic differences in transcript responses to low-dose ionizing radiation identify tissue functions associated with breast cancer susceptibility." PLoS One 7(10): e45394.
Suman, S., M. D. Johnson, et al. (2012). "Exposure to ionizing radiation causes long-term increase in serum estradiol and activation of PI3K-Akt signaling pathway in mouse mammary gland." International journal of radiation oncology, biology, physics 84(2): 500-507.
Tang, J., I. Fernandez-Garcia, et al. (2014). "Irradiation of juvenile, but not adult, mammary gland increases stem cell self-renewal and estrogen receptor negative tumors." Stem Cells 32(3): 649-661.
Tomasetti, C., L. Li, et al. (2017). "Stem cell divisions, somatic mutations, cancer etiology, and cancer prevention." Science 355(6331): 1330-1334.
Yuan, L., A. K. Dietrich, et al. (2016). "17beta-Estradiol alters oxidative damage and oxidative stress response protein expression in the mouse mammary gland." Mol Cell Endocrinol 426: 11-21.

Essentiality of the key events:
IR appears to be a “complete” carcinogen in the mammary gland in that the toxin acts as an initiator through the formation of oxidative stress and pro-mutagenic DNA damage and (the MIEs) and as a promoter through increasing inflammation and proliferation, similar to many chemical carcinogens (Russo and Russo 1996). We have high confidence in the evidence linking stressor (IR) with adverse outcome (breast cancer). The weight of evidence for the first pathway from RONS and DNA damage to Mutation and Proliferation is High while the weight of evidence for the second pathway from RONS to Inflammation to Proliferation and Breast Cancer is Moderate. These evaluations are based on the supporting evidence for all KEs and the considerations in Annex 1, and based on the need for additional evidence in the essentiality of Inflammation for the genesis of breast cancer.
This AOP could not address the large number of related topics that interact with the key events described here. These topics include events following IR that may interact with these key events such as immune surveillance (which may change with the inflammatory environment after IR (Schreiber, Old et al. 2011; Barcellos-Hoff 2013; Lumniczky and Safrany 2015); IR effect on survival/apoptosis and interactions of apoptosis with inflammation, mutation, compensatory proliferation, and selection process; changes to DNA repair; and the role of epigenetics in carcinogenesis from IR (Daino, Nishimura et al. 2018). This AOP also does not address other influences on these key events beyond reproductive hormones and typical breast development. Subsequent contributions to this AOP should elaborate on these points.
| Defining question | High (Strong) | Moderate | Low (Weak)
2. Support for essentiality of KEs | Are downstream KEs and/or the AO prevented if an upstream KE is blocked? | Direct evidence from specifically designed experimental studies illustrating essentiality for at least one of the important KEs | Indirect evidence that sufficient modification of an expected modulating factor attenuates or augments a KE | No or contradictory experimental evidence of the essentiality of any of the KEs.
MIE: Increase in reactive oxygen and nitrogen species (RONS) | Essentiality is High. The most significant support comes from the relatively large number of studies using antioxidants or other interventions to reduce RONS, which show a reduction in DNA damage and mutations. Additional support comes from experiments increasing external oxidants like H2O2, which show that RONS are independently capable of causing DNA damage and mutations. Uncertainties arise from the smaller effects of RONS on DNA damage compared with ionizing radiation. Mammary gland relevance is less certain due to the relatively few experiments in breast tissue.
KE/AO: Increase in DNA damage | Essentiality is High. The essentiality of this MIE to cancer is generally accepted. Supporting evidence comes from application of mutagenic agents: the increase in DNA damage precedes mutations, proliferation, and tumorigenesis. Further indirect evidence comes from evidence for MIE1, in which antioxidants that reduce DNA damage also reduce mutations and chromosomal damage. Finally, mutations in DNA repair genes increase the risk of tumors.
KE/AO: Increase in mutation | Essentiality is High. The contribution of this MIE to cancer is generally accepted. Evidence comes from knock-out and knock-in experiments, which find that mutations in certain key genes increase tumorigenesis. However, an ongoing debate pits the singular importance of mutations against a significant role for the tissue microenvironment. This debate is fueled by transplant studies that show the importance of tissue environment for tumorigenesis and suggesting that mutations may not be sufficient for tumorigenesis.
KE: Increase, Cell Proliferation (epithelial cells) | Essentiality is High. Cellular proliferation is a key characteristic of cancer cells and can lead to hyperplasia, an intermediate phase in the development of tumorigenesis. Proliferation also increases the number of cells with mutations, which can further promote proliferation and/or changes to the local microenvironment.
KE/AO: Increase, Ductal Hyperplasia | Essentiality is High. Evidence comes from transplant experiments showing that non-proliferating tissue is less tumorigenic than proliferating lesions, and from interventions that reduce both proliferation and tumors. Further evidence comes from animals that are resistant to both mammary gland proliferation and tumors from ionizing radiation. Uncertainty arises from conflicting evidence on the tumorigenicity of hyperplasia, the absence of hyperplasia observed before some tumors, and spontaneous regression of tumors.
KEs: Tissue Resident Cell Activation, Increased Pro-inflammatory mediators, Leukocyte recruitment/activation | Essentiality is Moderate. These key events were reviewed as a group. Evidence comes from using genetic modifications, antibodies, and antioxidants to reduce inflammatory and anti-inflammatory factors. These interventions reduce DNA damage, mutations, and mechanisms contributing to tumorigenesis and invasion. Uncertainty arises from conflicting effects in different genetic backgrounds and in different organs.
MIE1: Increase in RONS
Essentiality is High. The most significant support comes from the relatively large number of studies using antioxidants or other interventions to reduce RONS, which show a reduction in DNA damage and mutations. Additional support comes from experiments increasing external oxidants like H2O2, which show that RONS are independently capable of causing DNA damage and mutations. Uncertainties arise from the smaller effects of RONS on DNA damage compared with ionizing radiation. Mammary gland relevance is less certain due to the relatively few experiments in breast tissue.
Multiple studies support the hypothesis that elevated RONS is a key part of the adverse outcome pathway for breast cancer from ionizing radiation. The strongest evidence comes from studies showing that reducing RONS also reduces DNA damage in irradiated cells and bystander cells, including genomic instability observed at later time points after IR. Free radical and NADPH oxidase inhibitors reduce the effect of IR on DNA nucleotide damage, double strand breaks, chromosomal damage, and mutations in isolated DNA and cultured cells (Winyard, Faux et al. 1992; Douki, Ravanat et al. 2006; Choi, Kang et al. 2007; Jones, Riggs et al. 2007; Ameziane-El-Hassani, Boufraqech et al. 2010; Ameziane-El-Hassani, Talbot et al. 2015; Manna, Das et al. 2015) and on nucleotide damage and double strand breaks in vivo (Pazhanisamy, Li et al. 2011; Ozyurt, Cevik et al. 2014). RONS reduction after ionizing radiation also reduces genomic instability in animals and in cloned cell lines (Dayal, Martin et al. 2008; Dayal, Martin et al. 2009; Pazhanisamy, Li et al. 2011; Bensimon, Biard et al. 2016). RONS are similarly implicated in IR effects in bystander cells. Antioxidants (including a nitric oxide scavenger) and oxidase inhibitors added before or after radiation reduce micronuclei and gamma-H2AX formation in bystander cells (Azzam, De Toledo et al. 2002; Yang, Asaad et al. 2005; Yang, Anzenberg et al. 2007). Antioxidant activity also reduces the inflammatory response to IR in animals and cultured skin cells (Berruyer, Martin et al. 2004; Das, Manna et al. 2014; Ozyurt, Cevik et al. 2014; Haddadi, Rezaeyan et al. 2017; Zhang, Zhu et al. 2017).
RONS are sufficient to trigger subsequent key events in this AOP. Extracellularly applied or intracellularly generated ROS (which also facilitates the formation of RNS) are capable of creating DNA damage in vitro including base damage, single and double strand breaks, and chromosomal damage (Oya, Yamamoto et al. 1986; Dahm-Daphi, Sass et al. 2000; Nakamura, Purvis et al. 2003; Gradzka and Iwanenko 2005; Ismail, Nystrom et al. 2005; Driessens, Versteyhe et al. 2009; Berdelle, Nikolova et al. 2011; Lorat, Brunner et al. 2015; Stanicka, Russell et al. 2015) and mutations (Sandhu and Birnboim 1997; Ameziane-El-Hassani, Boufraqech et al. 2010; Seager, Shah et al. 2012; Sharma, Collins et al. 2016). Similarly, decreased antioxidant activity and higher RONS is observed in cells with genomic instability (Dayal, Martin et al. 2008; Buonanno, de Toledo et al. 2011). To our knowledge, no experiments have tested whether elevating intracellular RONS alone in one group of cells can cause bystander effects in another.
Evidence in Mammary Gland
The increase of RONS following IR has been shown in a wide range of cells, in vivo and in vitro, including epithelial cells, and in two studies in mammary epithelial cells (Jones, Riggs et al. 2007; Bensimon, Biard et al. 2016). Both mammary cell studies also show increased RONS and DNA damage over a day after IR in vitro and link DNA damage with elevated RONS.
Uncertainties or Inconsistencies
The mitigating effects of antioxidants on IR-generated DNA damage support the essentiality of RONS in producing DNA damage and mutations. However, externally applied RONS is less effective than IR at generating double strand breaks and mutations (Sandhu and Birnboim 1997; Dahm-Daphi, Sass et al. 2000; Gradzka and Iwanenko 2005; Ismail, Nystrom et al. 2005). One possible explanation for this discrepancy is that IR may elicit a higher concentration of localized RONS than can be achieved with external application of H2O2. IR deposits energy and oxidizes molecules within a relatively small area over a rapid timescale potentially permitting a very high local concentration which could precede or overwhelm local buffering capacity. In contrast, extracellularly applied H2O2 would interact with many antioxidants and other molecules on its way to the nucleus, where the concentration would slowly reach a lower steady state.
As expected for RONS as a key event for DNA damage from IR, DNA damage from IR and H2O2 are additive in cells (Dahm-Daphi, Sass et al. 2000; Driessens, Versteyhe et al. 2009). Unexpectedly however, inhibiting glutathione (which should increase or sustain the effects of RONS), increases DNA damage from H2O2 but not IR. This lack of effect of glutathione inhibition on IR conflicts with multiple studies showing decreased DNA damage from IR with anti-oxidants. One possible explanation is that the concentration or reaction rate of glutathione is already inadequate to buffer the elevated RONS from IR, so further inhibition has no measurable effect.
KE/AO: Increase in DNA damage
Essentiality is High. The essentiality of this MIE to cancer is generally accepted. Supporting evidence comes from application of mutagenic agents: the increase in DNA damage precedes mutations, proliferation, and tumorigenesis. Further indirect evidence comes from evidence for MIE1, in which antioxidants that reduce DNA damage also reduce mutations and chromosomal damage. Finally, mutations in DNA repair genes increase the risk of tumors.
Increases or decreases in DNA damage are associated with corresponding increases or decreases in downstream key events in the pathway to breast cancer. An external agent (ionizing radiation) that increases DNA damage (Padula, Ponzinibbio et al. 2016) also causes chromosomal damage and increased mutations (Sandhu and Birnboim 1997; Jones, Riggs et al. 2007; Denissova, Nasello et al. 2012; Fibach and Rachmilewitz 2015), transforms cells (Yang, Craise et al. 1992; Yang, Georgy et al. 1997; Unger, Wienberg et al. 2010), and causes tumors (Poirier and Beland 1994; Little 2009). Polymorphisms or mutations in DNA repair genes affect tumor formation after ionizing radiation in animals (Yu, Okayasu et al. 2001; Umesako, Fujisawa et al. 2005) and in people (Millikan, Player et al. 2005; Andrieu, Easton et al. 2006; Broeks, Braaf et al. 2007; Bernstein, Haile et al. 2010; Brooks, Teraoka et al. 2012; Pijpe, Andrieu et al. 2012; Bernstein, Thomas et al. 2013). Consistent with these findings, antioxidants that reduce DNA damage from stressors like IR also reduce chromosomal aberrations and micronuclei arising from those stressors (Azzam, De Toledo et al. 2002; Choi, Kang et al. 2007; Jones, Riggs et al. 2007).
Evidence in mammary gland
The majority of research on the effects of IR on DNA damage has been performed in tissues other than mammary gland, but several studies suggest that effects in the mammary gland (and its consequences) would be consistent with other tissues. Oxidative DNA damage in mammary cells increases immediately after exposure to IR (Haegele, Wolfe et al. 1998), and double stranded breaks, micronuclei, and (later) chromosomal aberrations appear two hours to six days after IR exposure in vivo and in vitro (Soler, Pampalona et al. 2009; Snijders, Marchetti et al. 2012; Hernandez, Terradas et al. 2013). Genomic instability was reported in genetically susceptible cells after a month of higher doses of IR (4 doses of 1.8 Gy but not 0.75 Gy) (Snijders, Marchetti et al. 2012).
KE/AO: Increase in mutation
Essentiality is High. The contribution of this MIE to cancer is generally accepted. Evidence comes from knock-out and knock-in experiments, which find that mutations in certain key genes increase tumorigenesis. However, an ongoing debate pits the singular importance of mutations against a significant role for the tissue microenvironment. This debate is fueled by transplant studies that show the importance of tissue environment for tumorigenesis and suggesting that mutations may not be sufficient for tumorigenesis.
Mutations increase transformation in culture (Wang, Su et al. 2011) and proliferation and tumors in mice (Radice, Ferreira-Cornwell et al. 1997; Umesako, Fujisawa et al. 2005; de Ostrovich, Lambertz et al. 2008; Podsypanina, Politi et al. 2008; Francis, Bergsied et al. 2009; Gustin, Karakas et al. 2009; Francis, Chakrabarti et al. 2011; Tao, Xiang et al. 2017). Restoring function in mutated genes regresses tumors in animals (Martins, Brown-Swigart et al. 2006; Podsypanina, Politi et al. 2008). Mutations are common in tumors (Haag, Hsu et al. 1996; Greenman, Stephens et al. 2007; Stratton, Campbell et al. 2009; CGAN (Cancer Genome Atlas Network) 2012; Vandin, Upfal et al. 2012; Garraway and Lander 2013; Vogelstein, Papadopoulos et al. 2013; Yang, Killian et al. 2015) and tumors are largely clonal, suggesting that individual mutations offer the tumor evolutionary advantages (Wang, Waters et al. 2014; Yates, Gerstung et al. 2015; Begg, Ostrovnaya et al. 2016).
Evidence in mammary gland
Many of the studies in support of the proliferative and tumorigenic role of mutations are in mammary gland or breast cancers. Further support for including DNA damage and mutation in the mechanistic pathway linking ionizing radiation with breast cancer comes from the observation that variants in DNA repair genes increase the risk of mammary tumors in animals after IR (Yu, Okayasu et al. 2001; Umesako, Fujisawa et al. 2005) and increase breast cancer after IR (Millikan, Player et al. 2005; Andrieu, Easton et al. 2006; Broeks, Braaf et al. 2007; Bernstein, Haile et al. 2010; Brooks, Teraoka et al. 2012; Pijpe, Andrieu et al. 2012; Bernstein, Thomas et al. 2013). BRCA is perhaps the best known DNA repair gene linked with breast cancer risk, and several studies of these studies have suggested a link between BRCA mutation status and increased susceptibility to breast cancer following ionizing radiation, particularly in women exposed at younger ages (Pijpe, Andrieu et al. 2012).
Uncertainties or Inconsistencies
Mutations alone are not sufficient or even essential for tumor growth in mammary glands. Mammary tumor incidence following ionizing radiation varies significantly by sex and depends on the presence of ovarian hormones (Cronkite, Shellabarger et al. 1960; Segaloff and Maxfield 1971; Shellabarger, Stone et al. 1976; Holtzman, Stone et al. 1979; Holtzman, Stone et al. 1981; Welsch, Goodrich-Smith et al. 1981; Clifton, Yasukawa-Barnes et al. 1985; Solleveld, van Zwieten et al. 1986; Broerse, Hennen et al. 1987; Lemon, Kumar et al. 1989; Inano, Suzuki et al. 1991; Inano, Suzuki et al. 1996; Peterson, Servinsky et al. 2005). Tumor growth from transplanted tumor cells varies with age, parity, and lactational status (Maffini, Calabro et al. 2005; McDaniel, Rumer et al. 2006), and stroma treated with carcinogens or IR supports tumors from pre-malignant epithelial cells (Barcellos-Hoff and Ravani 2000; Maffini, Soto et al. 2004; Nguyen, Oketch-Rabah et al. 2011). While the mechanisms underlying these contextual factors have not been clearly identified, the proliferative effect of hormones on the mammary gland may serve to amplify damaged and mutated cells and modify the stromal environment to increase the likelihood of cellular transformation. Inflammatory responses including the release of cytokines and the activation of inflammatory and anti-inflammatory signaling pathways likely also amplify the effects of DNA damage and mutations through many of the same mechanisms.
KE: Increase in proliferation
Essentiality is High. Cellular proliferation is a key characteristic of cancer cells (Hanahan and Weinberg 2011) and can lead to hyperplasia, an intermediate phase in the development of tumorigenesis. Proliferation also increases the number of cells with mutations, which can further promote proliferation and/or changes to the local microenvironment.
Evidence in mammary gland
Multiple studies show that mammary gland proliferates after IR or chemical carcinogen treatment prior to the appearance of mammary tumors. Epithelial cells proliferate following IR in vitro (Mukhopadhyay, Costes et al. 2010) and in vivo (Nguyen, Oketch-Rabah et al. 2011; Snijders, Marchetti et al. 2012; Suman, Johnson et al. 2012; Tang, Fernandez-Garcia et al. 2014). Increasing proliferation leads to hyperplasia (Korkaya, Paulson et al. 2009). Proliferative nodules and hyperplasia appear in mammary terminal end bud, alveolae, and ducts of rats and mice after exposure to chemical carcinogens (Beuving, Bern et al. 1967; Beuving, Faulkin et al. 1967; Russo, Saby et al. 1977; Purnell 1980) and ionizing radiation (Faulkin, Shellabarger et al. 1967; Ullrich and Preston 1991; Imaoka, Nishimura et al. 2006). Proliferating foci precede the development of tumors (Haslam and Bern 1977; Purnell 1980) and form tumors more effectively than non-proliferating tissue (Deome, Faulkin et al. 1959; Beuving 1968; Rivera, Hill et al. 1981).
Supporting the essentiality of these proliferative processes to tumorigenesis, ACI rats that exhibit no mammary proliferation or hyperplasia following IR are resistant to tumors following IR (Kutanzi, Koturbash et al. 2010). Interventions reducing proliferation in susceptible PyVT and BALB/c mice also reduce mammary tumors (Luo, Fan et al. 2009; Connelly, Barham et al. 2011; Tang, Fernandez-Garcia et al. 2014).
Uncertainties or Inconsistencies
Some studies report carcinogenesis in the absence of hyperplasia (Sinha and Dao 1974) and others do not find increased tumorigenesis from transplanted hyperplasia (Beuving, Bern et al. 1967; Haslam and Bern 1977; Sinha and Dao 1977). The failure of some proliferative foci to form tumors and the regression of some tumors when formed (Haslam and Bern 1977; Purnell 1980; Korkola and Archer 1999) suggests that proliferation may not be sufficient for sustained tumorigenesis in mammary gland.
KE/AO: Increase, ductal hyperplasia
Essentiality is High. Evidence comes from transplant experiments showing that non-proliferating tissue is less tumorigenic than proliferating lesions, and from interventions that reduce both proliferation and tumors. Further evidence comes from animals that are resistant to both mammary gland proliferation and tumors from ionizing radiation. Uncertainty arises from conflicting evidence on the tumorigenicity of hyperplasia, the absence of hyperplasia observed before some tumors, and spontaneous regression of tumors.
Hyperplasia signals the presence of excess proliferation (a key characteristic of cancer cells (Hanahan and Weinberg 2011)) and represents an intermediate phase in the development of tumorigenesis.
Evidence in mammary gland
Multiple studies show that mammary gland proliferates after IR or chemical carcinogen treatment prior to the appearance of mammary tumors. Proliferative nodules and hyperplasia appear in mammary terminal end bud, alveolae, and ducts of rats and mice after exposure to chemical carcinogens (Beuving, Bern et al. 1967; Beuving, Faulkin et al. 1967; Russo, Saby et al. 1977; Purnell 1980) and ionizing radiation (Faulkin, Shellabarger et al. 1967; Ullrich and Preston 1991; Imaoka, Nishimura et al. 2006). Proliferating foci precede the development of tumors (Haslam and Bern 1977; Purnell 1980) and form tumors more effectively than non-proliferating tissue (Deome, Faulkin et al. 1959; Beuving 1968; Rivera, Hill et al. 1981). Adenocarcinomas in rats appear to preferentially form from terminal end bud hyperplasia (Haslam and Bern 1977; Russo, Saby et al. 1977; Purnell 1980), similar to the origin of many breast cancers for humans and for some mice after IR (Medina and Thompson 2000).
Supporting the essentiality of these proliferative processes to tumorigenesis, ACI rats that exhibit no mammary proliferation or hyperplasia following IR are resistant to tumors following IR (Kutanzi, Koturbash et al. 2010). Interventions reducing proliferation in susceptible PyVT and BALB/c mice also reduce mammary tumors (Luo, Fan et al. 2009; Connelly, Barham et al. 2011).
Uncertainties or Inconsistencies
Some studies report carcinogenesis in the absence of hyperplasia (Sinha and Dao 1974) and others do not find increased tumorigenesis from transplanted hyperplasia (Beuving, Bern et al. 1967; Haslam and Bern 1977; Sinha and Dao 1977). The failure of some lesions to form tumors and the regression of some tumors when formed (Haslam and Bern 1977; Purnell 1980; Korkola and Archer 1999) suggests that hyperplasia alone may not be sufficient for sustained tumorigenesis in mammary gland.
KEs: Tissue resident cell activation, Increase, Pro-inflammatory mediators, Leukocyte Recruitment/Activation
Essentiality is Moderate. These key events were reviewed as a group. Evidence comes from using genetic modifications, antibodies, and antioxidants to reduce inflammatory and anti-inflammatory factors. These interventions reduce DNA damage, mutations, and mechanisms contributing to tumorigenesis and invasion. Uncertainty arises from conflicting effects in different genetic backgrounds and in different organs.
Tumors and tumor cells exhibit features of inflammation, and inflammation is generally understood to promote transformation and tumor progression by supporting multiple hallmarks of cancer including oxidative activity and DNA damage, survival and proliferation, angiogenesis, and invasion and metastasis (Iliopoulos, Hirsch et al. 2009; Hanahan and Weinberg 2011; Esquivel-Velazquez, Ostoa-Saloma et al. 2015).
Many of these cancer promoting effects of inflammation can be seen following exposure to ionizing radiation (Bisht, Bradbury et al. 2003; Elahi, Suraweera et al. 2009; Nguyen, Oketch-Rabah et al. 2011; Bouchard, Bouvette et al. 2013; Nguyen, Fredlund et al. 2013; Illa-Bochaca, Ouyang et al. 2014). Inflammatory pathways are commonly activated in breast and mammary cancers following IR (Nguyen, Oketch-Rabah et al. 2011; Nguyen, Fredlund et al. 2013; Illa-Bochaca, Ouyang et al. 2014). Polymorphisms in inflammation genes are associated with breast cancer risk from IR in radiation technologists (Schonfeld, Bhatti et al. 2010) and with susceptibility to intestinal adenoma following IR in mice (Elahi, Suraweera et al. 2009). Cytokines TGF-β and IL6 transform primary human mammospheres and pre-malignant mammary epithelial cell lines in vitro and make them tumorigenic in vivo (Sansone, Storci et al. 2007; Iliopoulos, Hirsch et al. 2009; Nguyen, Oketch-Rabah et al. 2011), and inflammation related factors COX2 and TGF-β are required for the full effect of IR on DNA damage and transformation in vitro and mammary tumor growth and invasion in vivo (Bisht, Bradbury et al. 2003; Nguyen, Oketch-Rabah et al. 2011).
One mechanism of cancer promotion involves oxidative activity and DNA damage: inflammation in response to IR increases oxidative activity in a positive feedback loop leading to increased DNA lesions and mutations. Oxidative activity mediates the increase in inflammatory markers (TNF-a and neutrophil markers) in bladder and kidney (Ozyurt, Cevik et al. 2014), and TNF-a and neutrophils increase oxidative activity (Jackson, Gajewski et al. 1989; Stevens, Bucurenci et al. 1992; Zhang, Zhu et al. 2017). Inflammatory activity from neutrophils and TNF-a and NF-kB-dependent COX2 and NO damage DNA and increase mutations by increasing oxidative activity (Jackson, Gajewski et al. 1989; Zhou, Ivanov et al. 2005). The mutations can be reduced by blocking the inflammatory factors NF-kB, COX2, TNF-a, or nitric oxide, or with antioxidants (Jackson, Gajewski et al. 1989; Zhou, Ivanov et al. 2005; Zhou, Ivanov et al. 2008; Zhang, Zhu et al. 2017). Antibodies to TNF-a or TGF-β reduce DNA damage in bone marrow (Burr, Robinson et al. 2010; Rastogi, Coates et al. 2012) and CHO cells (Han, Chen et al. 2010). Inhibiting TNF-a also reduces genomic instability in directly irradiated (but not bystander) lymphocytes (Moore, Marsden et al. 2005) and in bone marrow of CBA/Ca mice susceptible to IR-induced leukemia but not resistant C57BL/6 mice (Lorimore, Mukherjee et al. 2011). Inhibiting inflammatory factors NF-kB or iNOS reduces IR-induced bystander mutations in lung fibroblasts (Zhou, Ivanov et al. 2008).
Inflammatory pathways activated by IR are also capable of promoting tumor growth and metastasis. Exposure to IR or RONS sensitizes mammary epithelial cells to respond to TGF-β - which is widely activated by IR (Ehrhart, Segarini et al. 1997). IR and TGF-β signaling leads to an epithelial to mesenchymal (EMT)-like transition, which disrupts the expression and distribution of cell adhesion molecules and multicellular organization and promotes invasion (Park, Henshall-Powell et al. 2003; Andarawewa, Erickson et al. 2007; Andarawewa, Costes et al. 2011; Iizuka, Sasatani et al. 2017). This mechanism resembles wound healing (Koh and DiPietro 2011; Perez, Vago et al. 2014; Landen, Li et al. 2016), but also resembles malignancy - invasive breast cancer cell lines overexpress TGF-β and respond to TGF-β with increased invasion (Kim, Kim et al. 2004; Gomes, Terra et al. 2012).